MCM10 regulates origin unwinding
GO-CAM causal activity model. Organism: Saccharomyces cerevisiae S288C.

Steps, upstream to downstream:
1. activity of MCM10 [direct assay: PMID 38109526]
   is causally upstream of or within step 2 (mitotic DNA replication) [direct assay: PMID 38109526]

2. mitotic DNA replication

Gene products: MCM10